Pathway figure: Improving Gemcitabine Sensitivity in Pancreatic Cancer Cells by Restoring miRNA-217 Levels
Paper: Improving Gemcitabine Sensitivity in Pancreatic Cancer Cells by Restoring miRNA-217 Levels. Concetta Panebianco, et al. Biomolecules. 2021 May;11(5):639. PMC8146031, F2
Text mining of the figure suggests these Homo sapiens genes: MYC, PTEN, IGF1, MAL
Text mining of the figure suggests these Mus musculus genes: Myc, Pten, Mal, ras

Caption: The top ten enriched diseases and biological functions of miR-217 according to IPA Core Analysis (A). The network of canonical pathways (B) and the most represented canonical pathways (C) of miR-217 and its target genes, according to IPA Core Analysis. Grey bars represent pathways with no activity predicted due to a lack of information in the Ingenuity Pathway Knowledge Base (IPKB), despite highly significant association between genes and pathway. White bars represent pathways with z-score of 0, pointing out that differentially expressed genes did not indicate an evident prediction of activation or inhibition.
